MNXR170365: reaction in the MetaNetX namespace

Reaction: N(tele)-(N(7)-methylguanosine 5'-phospho)-L-histidyl-[protein] (MNXM1090805) + diphosphate (MNXM11) = L-histidyl-[protein] (MNXM1091306) + N(7)-methyl-GTP (MNXM1100465)
Not balanced or not checked.

The same reaction in each source database:
- Rhea 54792: N(7)-methyl-GTP + L-histidyl-[protein] = N(tele)-(N(7)-methylguanosine 5'-phospho)-L-histidyl-[protein] + diphosphate
